Organism: Anaeromyxobacter sp. (strain Fw109-5)

Member: 8-amino-7-oxononanoate synthase, gene bioF (Anae109_3561), UniProt A7HG96, EC 2.3.1.47
  6-carboxyhexanoyl-[ACP] + L-alanine + H(+) = (8S)-8-amino-7-oxononanoate + holo-[ACP] + CO2 [RHEA:42288]
  Cofactors: pyridoxal 5'-phosphate
  Function: Catalyzes the decarboxylative condensation of pimeloyl-[acyl-carrier protein] and L-alanine to produce 8-amino-7-oxononanoate (AON), [acyl-carrier protein], and carbon dioxide.
  Evidence for the pathway: by sequence model

Sub-pathway: biotin from 7,8-diaminononanoate
Step 1 of 2: ATP-dependent dethiobiotin synthetase BioD, gene bioD (Anae109_0071), UniProt A7H6E5, EC 6.3.3.3
  (7R,8S)-7,8-diammoniononanoate + CO2 + ATP = (4R,5S)-dethiobiotin + ADP + phosphate + 3 H(+) [RHEA:15805]
  Cofactors: Mg(2+)
  Location: Cytoplasm
  Function: Catalyzes a mechanistically unusual reaction, the ATP-dependent insertion of CO2 between the N7 and N8 nitrogen atoms of 7,8-diaminopelargonic acid (DAPA, also called 7,8-diammoniononanoate) to form a ureido ring.
  Evidence for the pathway: by sequence model
Step 2 of 2: Biotin synthase, gene bioB (Anae109_3562), UniProt A7HG97, EC 2.8.1.6
  (4R,5S)-dethiobiotin + (sulfur carrier)-SH + 2 reduced [2Fe-2S]-[ferredoxin] + 2 S-adenosyl-L-methionine = (sulfur carrier)-H + biotin + 2 5'-deoxyadenosine + 2 L-methionine + 2 oxidized [2Fe-2S]-[ferredoxin] [RHEA:22060]
  Cofactors: [4Fe-4S] cluster, [2Fe-2S] cluster
  Function: Catalyzes the conversion of dethiobiotin (DTB) to biotin by the insertion of a sulfur atom into dethiobiotin via a radical-based mechanism.
  Evidence for the pathway: by sequence model

Pathway: biotin biosynthesis (cofactor biosynthesis) in Anaeromyxobacter sp. (strain Fw109-5).
